Quinacrine
Sus scrofa, Comparative Toxicogenomics Database, MeSH D011796

Effects on cell and tissue processes:
- Quinacrine inhibits the reaction [Iron results in increased lipid catabolic process], in Stomach (PMID 3613839)
